Organism: Geobacter sp. FRC-32
Source: RegPrecise 3
Regulator type: Transcription factor
Size: 1 genes in 1 operons
Method: comparative genomics reconstruction; positions are relative to the first gene's start codon

Regulated operons:
Operon Geob_1842
  Site: TACAGTTC-(17)-AACAGTTG-(12)-AACTGCTG at -234 (score 11.9)
  Geob_1842: hypothetical protein

Regulon: Gbem_0803 regulon
Regulator family: GntR/MocR
Regulator locus tag: Geob_1843
Regulog: Gbem_0803 - Desulfuromonadales
